# Endoribonuclease ChpB (chpB, b4225, UniProt P33647)

Organism: Escherichia coli K-12 MG1655
EC: 3.1.-.-
General function: RNA phosphodiester bond hydrolysis, endonucleolytic
Specific function: Toxic component of a type II toxin-antitoxin (TA) module. ChpB is a sequence-specific mRNA and (weak) tmRNA endoribonuclease that inhibits protein synthesis and induces bacterial stasis. Cleavage is independent of the ribosome. Cleavage occurs at ACY sequences where Y is not C. The endoribonuclease activity is not as strong as that of MazF. The endoribonuclease activity (a toxin) is inhibited by its labile cognate antitoxin ChpS. Toxicity results when the levels of ChpS decrease in the cell, leading to mRNA degradation. Both ChpS and ChpB probably bind to the promoter region of the chpS-chpB operon to autoregulate their synthesis.

## Gene Ontology
Function: DNA binding; endoribonuclease activity; endoribonuclease activity, producing 5'-phosphomonoesters; negative regulation of cell growth; regulation of mRNA stability; RNA binding; RNA phosphodiester bond hydrolysis, endonucleolytic